One subsystem of iAM_Pk459, a genome-scale metabolic model of Plasmodium knowlesi strain H: 7 reactions.
The model file names no subsystems; reactions are grouped by the subsystem or pathway that their identifiers have in BiGG, VMH, KEGG or MetaCyc, so a group may be only a fragment of its pathway.

Boundary reactions, cytosol, both ways: Tetrahydrobiopterin-4a-carbinolamine; 6,7-Dihydrobiopterin; Tetrahydrobiopterin; Nitric oxide; L-Citrulline; 1-deoxy-D-xylulose 5-phosphate.

Boundary reactions, chloroplast, both ways: Acetyl-CoA.

Subsystem: Intracellular source/sink